Organism: Oryctolagus cuniculus (Rabbit)

Member: Cytochrome P450 1A2, gene CYP1A2, UniProt P00187, EC 1.14.14.1, 4.2.1.152
  an organic molecule + reduced [NADPH--hemoprotein reductase] + O2 => an alcohol + oxidized [NADPH--hemoprotein reductase] + H2O + H(+) [RHEA:17149]
  17beta-estradiol + reduced [NADPH--hemoprotein reductase] + O2 => 2-hydroxy-17beta-estradiol + oxidized [NADPH--hemoprotein reductase] + H2O + H(+) [RHEA:47212]
  17beta-estradiol + reduced [NADPH--hemoprotein reductase] + O2 => 4-hydroxy-17beta-estradiol + oxidized [NADPH--hemoprotein reductase] + H2O + H(+) [RHEA:47280]
  estrone + reduced [NADPH--hemoprotein reductase] + O2 => 2-hydroxyestrone + oxidized [NADPH--hemoprotein reductase] + H2O + H(+) [RHEA:47208]
  estrone + reduced [NADPH--hemoprotein reductase] + O2 => 4-hydroxyestrone + oxidized [NADPH--hemoprotein reductase] + H2O + H(+) [RHEA:47292]
  cholesterol + reduced [NADPH--hemoprotein reductase] + O2 => 25-hydroxycholesterol + oxidized [NADPH--hemoprotein reductase] + H2O + H(+) [RHEA:50256]
  all-trans-retinol + reduced [NADPH--hemoprotein reductase] + O2 => all-trans-retinal + oxidized [NADPH--hemoprotein reductase] + 2 H2O + H(+) [RHEA:42092]
  all-trans-retinal + reduced [NADPH--hemoprotein reductase] + O2 => all-trans-retinoate + oxidized [NADPH--hemoprotein reductase] + H2O + 2 H(+) [RHEA:42088]
  (5Z,8Z,11Z,14Z)-eicosatetraenoate + reduced [NADPH--hemoprotein reductase] + O2 => (14R,15S)-epoxy-(5Z,8Z,11Z)-eicosatrienoate + oxidized [NADPH--hemoprotein reductase] + H2O + H(+) [RHEA:49860]
  (5Z,8Z,11Z,14Z)-eicosatetraenoate + reduced [NADPH--hemoprotein reductase] + O2 => (14S,15R)-epoxy-(5Z,8Z,11Z)-eicosatrienoate + oxidized [NADPH--hemoprotein reductase] + H2O + H(+) [RHEA:49856]
  (5Z,8Z,11Z,14Z,17Z)-eicosapentaenoate + reduced [NADPH--hemoprotein reductase] + O2 => (17R,18S)-epoxy-(5Z,8Z,11Z,14Z)-eicosatetraenoate + oxidized [NADPH--hemoprotein reductase] + H2O + H(+) [RHEA:39779]
  (4Z,7Z,10Z,13Z,16Z,19Z)-docosahexaenoate + reduced [NADPH--hemoprotein reductase] + O2 => (19R,20S)-epoxy-(4Z,7Z,10Z,13Z,16Z)-docosapentaenoate + oxidized [NADPH--hemoprotein reductase] + H2O + H(+) [RHEA:52120]
  (5S)-hydroperoxy-(6E,8Z,11Z,14Z)-eicosatetraenoate => 5-oxo-(6E,8Z,11Z,14Z)-eicosatetraenoate + H2O [RHEA:48632]
  (12S)-hydroperoxy-(5Z,8Z,10E,14Z)-eicosatetraenoate => 12-oxo-(5Z,8Z,10E,14Z)-eicosatetraenoate + H2O [RHEA:37947]
  (15S)-hydroperoxy-(5Z,8Z,11Z,13E)-eicosatetraenoate => 15-oxo-(5Z,8Z,11Z,13E)-eicosatetraenoate + H2O [RHEA:48636]
  (13S)-hydroperoxy-(9Z,11E)-octadecadienoate => 13-oxo-(9Z,11E)-octadecadienoate + H2O [RHEA:48716]
  (5Z,8Z,11Z,14Z)-eicosatetraenoate + reduced [NADPH--hemoprotein reductase] + O2 => 13-hydroxy-(5Z,8Z,11Z,14Z)-eicosatetraenoate + oxidized [NADPH--hemoprotein reductase] + H2O + H(+) [RHEA:52292]
  (5Z,8Z,11Z,14Z)-eicosatetraenoate + reduced [NADPH--hemoprotein reductase] + O2 => 19-hydroxy-(5Z,8Z,11Z,14Z)-eicosatetraenoate + oxidized [NADPH--hemoprotein reductase] + H2O + H(+) [RHEA:39759]
  (9Z,12Z)-octadecadienoate + reduced [NADPH--hemoprotein reductase] + O2 => 11-hydroxy-(9Z,12Z)-octadecadienoate + oxidized [NADPH--hemoprotein reductase] + H2O + H(+) [RHEA:52284]
  Cofactors: heme
  Location: Endoplasmic reticulum membrane; Peripheral membrane protein. Microsome membrane; Peripheral membrane protein
  Function: A cytochrome P450 monooxygenase involved in the metabolism of various endogenous substrates, including fatty acids, steroid hormones and vitamins. Mechanistically, uses molecular oxygen inserting one oxygen atom into a substrate, and reducing the second into a water molecule, with two electrons provided by NADPH via cytochrome P450 reductase (NADPH--hemoprotein reductase). Catalyzes the hydroxylation of carbon-hydrogen bonds. Exhibits high catalytic activity for the formation of hydroxyestrogens from estrone (E1) and 17beta-estradiol (E2), namely 2-hydroxy E1 and E2. Metabolizes cholesterol toward 25-hydroxycholesterol, a physiological regulator of cellular cholesterol homeostasis. May act as a major enzyme for all-trans retinoic acid biosynthesis in the liver. Catalyzes two successive oxidative transformation of all-trans retinol to all-trans retinal and then to the active form all-trans retinoic acid. Primarily catalyzes stereoselective epoxidation of the last double bond of polyunsaturated fatty acids (PUFA), displaying a strong preference for the (R,S) stereoisomer. Catalyzes bisallylic hydroxylation and omega-1 hydroxylation of PUFA. May also participate in eicosanoids metabolism by converting hydroperoxide species into oxo metabolites (lipoxygenase-like reaction, NADPH-independent). Plays a role in the oxidative metabolism of xenobiotics. Catalyzes the N-hydroxylation of heterocyclic amines and the O-deethylation of phenacetin. Metabolizes caffeine via N3-demethylation.
  Evidence for the pathway: by similarity
Member: Cytosolic phospholipase A2, gene PLA2G4A, UniProt Q9TT38, EC 3.1.1.4, 3.1.1.5
  a 1,2-diacyl-sn-glycero-3-phosphocholine + H2O => a 1-acyl-sn-glycero-3-phosphocholine + a fatty acid + H(+) [RHEA:15801]
  a 1-O-alkyl-2-acyl-sn-glycero-3-phosphocholine + H2O => a 1-O-alkyl-sn-glycero-3-phosphocholine + a fatty acid + H(+) [RHEA:36231]
  a 1-acyl-sn-glycero-3-phosphocholine + H2O => sn-glycerol 3-phosphocholine + a fatty acid + H(+) [RHEA:15177]
  1-hexadecanoyl-2-(5Z,8Z,11Z,14Z-eicosatetraenoyl)-sn-glycero-3-phosphocholine + H2O => 1-hexadecanoyl-sn-glycero-3-phosphocholine + (5Z,8Z,11Z,14Z)-eicosatetraenoate + H(+) [RHEA:40427]
  1,2-di-(5Z,8Z,11Z,14Z-eicosatetraenoyl)-sn-glycero-3-phosphocholine + H2O => 1-(5Z,8Z,11Z,14Z-eicosatetraenoyl)-sn-glycero-3-phosphocholine + (5Z,8Z,11Z,14Z)-eicosatetraenoate + H(+) [RHEA:41075]
  1-octadecanoyl-2-(5Z,8Z,11Z,14Z-eicosatetraenoyl)-sn-glycero-3-phosphocholine + H2O => 1-octadecanoyl-sn-glycero-3-phosphocholine + (5Z,8Z,11Z,14Z)-eicosatetraenoate + H(+) [RHEA:40519]
  1-hexadecanoyl-2-(9Z,12Z-octadecadienoyl)-sn-glycero-3-phosphocholine + H2O => (9Z,12Z)-octadecadienoate + 1-hexadecanoyl-sn-glycero-3-phosphocholine + H(+) [RHEA:40811]
  1-octadecanoyl-2-(9Z,12Z,15Z-octadecatrienoyl)-sn-glycero-3-phosphocholine + H2O => (9Z,12Z,15Z)-octadecatrienoate + 1-octadecanoyl-sn-glycero-3-phosphocholine + H(+) [RHEA:41307]
  1-(5Z,8Z,11Z,14Z-eicosatetraenoyl)-2-hexadecanoyl-sn-glycero-3-phosphocholine + H2O => 1-(5Z,8Z,11Z,14Z-eicosatetraenoyl)-sn-glycero-3-phosphocholine + hexadecanoate + H(+) [RHEA:41071]
  1-O-hexadecyl-2-(5Z,8Z,11Z,14Z)-eicosatetraenoyl-sn-glycero-3-phosphocholine + H2O => 1-O-hexadecyl-sn-glycero-3-phosphocholine + (5Z,8Z,11Z,14Z)-eicosatetraenoate + H(+) [RHEA:41067]
  1,2-di-(9Z-octadecenoyl)-sn-glycero-3-phospho-(1'-sn-glycerol) + H2O => 1-(9Z-octadecenoyl)-sn-glycero-3-phospho-(1'-sn-glycerol) + (9Z)-octadecenoate + H(+) [RHEA:41123]
  1-octadecanoyl-2-(5Z,8Z,11Z,14Z-eicosatetraenoyl)-sn-glycero-3-phosphate + H2O => 1-octadecanoyl-sn-glycero-3-phosphate + (5Z,8Z,11Z,14Z)-eicosatetraenoate + H(+) [RHEA:40451]
  1-hexadecanoyl-sn-glycero-3-phosphocholine + H2O => sn-glycerol 3-phosphocholine + hexadecanoate + H(+) [RHEA:40435]
  2-(prostaglandin E2)-sn-glycero-3-phosphoethanolamine + H2O => sn-glycero-3-phosphoethanolamine + prostaglandin E2 + H(+) [RHEA:53704]
  2-[(15S)-hydroxy-(5Z,8Z,11Z,13E)-eicosatetraenoyl]-sn-glycero-3-phosphocholine + H2O => (15S)-hydroxy-(5Z,8Z,11Z,13E)-eicosatetraenoate + sn-glycerol 3-phosphocholine + H(+) [RHEA:53700]
  2-[(15R)-hydroxy-(5Z,8Z,11Z,13E)-eicosatetraenoyl]-sn-glycero-3-phosphocholine + H2O => (15R)-hydroxy-(5Z,8Z,11Z,13E)-eicosatetraenoate + sn-glycerol 3-phosphocholine + H(+) [RHEA:53696]
  2-(prostaglandin E2)-sn-glycero-3-phosphocholine + H2O => prostaglandin E2 + sn-glycerol 3-phosphocholine + H(+) [RHEA:53692]
  2-[(11R)-hydroxy-(5Z,8Z,12E,14Z)-eicosatetraenoyl]-sn-glycero-3-phosphocholine + H2O => (11R)-hydroxy-(5Z,8Z,12E,14Z)-eicosatetraenoate + sn-glycerol 3-phosphocholine + H(+) [RHEA:53688]
  1-(5Z,8Z,11Z,14Z-eicosatetraenoyl)-2-O-hexadecyl-sn-glycero-3-phosphocholine + H2O => 2-O-hexadecyl-sn-glycero-3-phosphocholine + (5Z,8Z,11Z,14Z)-eicosatetraenoate + H(+) [RHEA:41271]
  1-octadecanoyl-2-(5Z,8Z,11Z,14Z-eicosatetraenoyl)-sn-glycero-3-phosphocholine + glycerol => 1-(5Z,8Z,11Z,14Z-eicosatetraenoyl)-glycerol + 1-octadecanoyl-sn-glycero-3-phosphocholine [RHEA:41099]
  1-octadecanoyl-2-(9Z,12Z,15Z-octadecatrienoyl)-sn-glycero-3-phosphocholine + glycerol => 1-(9Z,12Z,15Z-octadecatrienoyl)-glycerol + 1-octadecanoyl-sn-glycero-3-phosphocholine [RHEA:41087]
  Regulation: Activated by cytosolic calcium, which is necessary for binding to membrane lipids. Activated by phosphorylation in response to mitogenic stimuli.
  Location: Cytoplasm. Golgi apparatus membrane. Nucleus envelope
  Function: Has primarily calcium-dependent phospholipase and lysophospholipase activities, with a major role in membrane lipid remodeling and biosynthesis of lipid mediators of the inflammatory response (By similarity). Plays an important role in embryo implantation and parturition through its ability to trigger prostanoid production (By similarity). Preferentially hydrolyzes the ester bond of the fatty acyl group attached at sn-2 position of phospholipids (phospholipase A2 activity). Selectively hydrolyzes sn-2 arachidonoyl group from membrane phospholipids, providing the precursor for eicosanoid biosynthesis via the cyclooxygenase pathway. In an alternative pathway of eicosanoid biosynthesis, hydrolyzes sn-2 fatty acyl chain of eicosanoid lysophospholipids to release free bioactive eicosanoids. Hydrolyzes the ester bond of the fatty acyl group attached at sn-1 position of phospholipids (phospholipase A1 activity) only if an ether linkage rather than an ester linkage is present at the sn-2 position. This hydrolysis is not stereospecific. Has calcium-independent phospholipase A2 and lysophospholipase activities in the presence of phosphoinositides. Has O-acyltransferase activity. Catalyzes the transfer of fatty acyl chains from phospholipids to a primary hydroxyl group of glycerol (sn-1 or sn-3), potentially contributing to monoacylglycerol synthesis (By similarity).
  Evidence for the pathway: by similarity

Pathway: arachidonate metabolism (lipid metabolism) in Oryctolagus cuniculus (Rabbit).
